C1orf192: innate immunity interactions
Curated in InnateDB. Organism: Homo sapiens.

- C1orf192 interacts with POLR2F (transcriptional regulation; C1orf192 dna). chromatin immunoprecipitation assay, lymphocyte, Burkitt lymphoma cell line, PMID 23994473